Organism: Delftia acidovorans SPH-1
Source: RegPrecise 3
Regulator type: Transcription factor
Size: 1 genes in 1 operons
Method: comparative genomics reconstruction; positions are relative to the first gene's start codon

Regulated operons:
Operon COG2050
  Site: AGTGTAGC-(1)-AGGACAAT-(6)-ATTGTTCC at -100 (score 9.7)
  COG2050 (Daci_2844): Uncharacterized protein, possibly involved in aromatic compounds catabolism

Regulon: PdxQ3 regulon
Biological process: Metabolite transport; Pyridoxine/pyridoxal homeostasis
Regulator family: GntR/MocR
Regulator locus tag: Daci_2843
Regulog: PdxQ3 - Comamonadaceae
